RFamide-related peptide 1
KEGG compound C16109
Also called: RFRP-1

Properties:
* Sequence: Met Pro His Ser Phe Ala Asn Leu Pro Leu Arg Phe-NH2
* Type: Peptide
* Organism: Homo sapiens

Classification:
* Bioactive peptides > Neuropeptides > Other neuropeptides

Cross-references:
* PubChem: 47205419
* ChEBI: 80323
* NIKKAJI: J2.797.836C
